Succinate dehydrogenase cytochrome b560 subunit, mitochondrial (gene SDHC, UniProt Q99643, HMDBP00121, locus 1q23.3); also called CYBL, Integral membrane protein CII-3, QPs-1, QPs1, Succinate dehydrogenase complex subunit C, Succinate-ubiquinone oxidoreductase cytochrome B large subunit, SubName: cDNA FLJ57876, highly similar to Homo sapiens succinate dehydrogenase complex, subunit C, transcript variant 2, mRNA, SubName: Succinate dehydrogenase complex, subunit C delta3 alternative splicing variant, SubName: Succinate dehydrogenase complex, subunit C, integral membrane protein, 15kDa, isoform CRA_g

Organism: Homo sapiens
Location: Mitochondrion inner membrane; Multi-pass membrane protein
General function: Involved in succinate dehydrogenase activity
Specific function: Membrane-anchoring subunit of succinate dehydrogenase (SDH) that is involved in complex II of the mitochondrial electron transport chain and is responsible for transferring electrons from succinate to ubiquinone (coenzyme Q).
Domains: Sdh_cyt (PF01127)

Reactions
reaction R02164 (experimental data)

Pathways
2-ketoglutarate dehydrogenase complex deficiency (SMP00549); Alzheimer disease (map05010); Citrate cycle (TCA cycle) (map00020); Citric Acid Cycle (SMP00057); Congenital lactic acidosis (SMP00546); Fumarase deficiency (SMP00547); Glutaminolysis and Cancer (SMP02298); Huntington disease (map05016); Mitochondrial complex II deficiency (SMP00548); Oxidative phosphorylation (map00190); Oxidative phosphorylation (map00190); Parkinson disease (map05012); Pyruvate dehydrogenase deficiency (E2) (SMP00551); Pyruvate dehydrogenase deficiency (E3) (SMP00550); The oncogenic action of 2-hydroxyglutarate (SMP02291); The oncogenic action of D-2-hydroxyglutarate in  Hydroxygluaricaciduria (SMP02359); The Oncogenic Action of Fumarate (SMP02295); The oncogenic action of L-2-hydroxyglutarate in  Hydroxygluaricaciduria (SMP02358); The Oncogenic Action of Succinate (SMP02292); tricarboxylic acid cycle; Warburg Effect (SMP00654)

Associated metabolites
Heme; Fe2+; Succinic acid (PMID 16405730, 15986240, 16288654, 17636259, 16232921); Fumaric acid; Sulfide; FAD; QH2; Ubiquinone-1; Ubiquinone-2

Gene Ontology
Biological process: tricarboxylic acid cycle; small molecule metabolic process; respiratory electron transport chain
Cellular component: integral to membrane; mitochondrial respiratory chain complex II
Component: membrane; cell part; membrane part; plasma membrane part; plasma membrane succinate dehydrogenase complex
Function: oxidoreductase activity, acting on the ch-ch group of donors; electron carrier activity; succinate dehydrogenase activity; oxidoreductase activity; catalytic activity
Molecular function: succinate dehydrogenase activity; heme binding; metal ion binding; electron carrier activity
Process: acetyl-coa metabolic process; acetyl-coa catabolic process; tricarboxylic acid cycle; coenzyme metabolic process; cofactor metabolic process; cellular metabolic process; metabolic process

References
PMID 15489334, PMID 16710414, PMID 9533030, PMID 9714607, PMID 11062460, PMID 17804857